Pathway figure: Cancer cells take advantage and manipulate the ROS-Ca2+ interplay in two ways: 1) by inhibiting large ROS-Ca2+ surges that mediate apoptosis (red pathway)
Paper: Crosstalk between Calcium and Reactive Oxygen Species Signaling in Cancer. Nadine Hempel, et al. Cell Calcium. ;63:70-96. PMC5466514, F1
Possible Homo sapiens genes, matched automatically to the figure's text: TRPC6, STIM1, ORAI1, ORAI3, MCU, TRPM2, TRPV1, TRPC1

Caption: Cancer cells take advantage and manipulate the ROS-Ca2+ interplay in two ways: 1) by inhibiting large ROS-Ca2+ surges that mediate apoptosis (red pathway). Inhibition of Ca2+ ER-mitochondrial transfer by inhibition of receptors and channels such as IP3R and VDAC and subsequent suppression of mitochondrial ROS production are pathways by which cancer cells can evade apoptosis (); and 2) by promoting pro-tumorigenic signaling pathways in response to sublethal changes in ROS/Ca2+ levels. Alterations in ROS and Ca2+ levels are often consequences of signaling from Growth factors and cytokines, oncogene expression, and changes in the Tumor microenvironment (TME), including presence of tumor associated fibroblast and macrophages, hypoxia and nutrient stress. ROS are able to directly oxidize or indirectly manipulate activity of Ca2+ channels, pumps and regulators, including plasma membrane and ER and mitochondria localized channels (), while Ca2+ signals are known modulators of several ROS generating systems including NADPH oxidases (Nox), NO synthase (NOS) and the mitochondria (). In this review we will highlight examples of this crosstalk and how this may relate to pro-tumorigenic signaling. Question marks indicate Ca2+ regulators that have been implicated in driving cellular responses in a ROS dependent manner in other cell models, besides cancer.
